Pyridoxal 5'-phosphate salvage in Mycobacterium bovis (strain ATCC BAA-935 / AF2122/97)

Class: Cofactor metabolism

Sub-pathway: pyridoxal 5'-phosphate from pyridoxamine 5'-phosphate
Step 1 of 1: Pyridoxine/pyridoxamine 5'-phosphate oxidase, gene pdxH (BQ2027_MB2639), UniProt P65683, EC 1.4.3.5
  pyridoxamine 5'-phosphate + O2 + H2O = pyridoxal 5'-phosphate + H2O2 + NH4(+) [RHEA:15817]
  pyridoxine 5'-phosphate + O2 = pyridoxal 5'-phosphate + H2O2 [RHEA:15149]
  Cofactors: FMN
  Evidence for the pathway: by sequence model

Sub-pathway: pyridoxal 5'-phosphate from pyridoxine 5'-phosphate
Step 1 of 1: Pyridoxine/pyridoxamine 5'-phosphate oxidase, gene pdxH (BQ2027_MB2639), UniProt P65683, EC 1.4.3.5
  pyridoxamine 5'-phosphate + O2 + H2O = pyridoxal 5'-phosphate + H2O2 + NH4(+) [RHEA:15817]
  pyridoxine 5'-phosphate + O2 = pyridoxal 5'-phosphate + H2O2 [RHEA:15149]
  Cofactors: FMN
  Function: Catalyzes the oxidation of either pyridoxine 5'-phosphate (PNP) or pyridoxamine 5'-phosphate (PMP) into pyridoxal 5'-phosphate (PLP).
  Evidence for the pathway: by sequence model
